Aripiprazole
Homo sapiens, Comparative Toxicogenomics Database, MeSH D000068180

Aripiprazole results in decreased expression of mRNA:
- DCX, DLG4, MAP2, NES, NEUROD1, OLIG2, PAX6, RBFOX3, S100B, SOX2, SYN1, TUBB3 (PMID 39971107)
- FN1, SYT17 (PMID 31476115)

Aripiprazole results in increased expression of mRNA:
- CTAG1B, FEZ1, GAGE1, IFNB1, ISG20, NOD2, TLR5 (PMID 31476115)
- BAX, CASP3 (PMID 39971107)

Aripiprazole results in decreased expression of protein:
- PRL (PMID 19230981)
- TUBB3 (PMID 39971107)

Aripiprazole results in decreased activity of protein:
- KCNH2 (PMID 28551711)

Aripiprazole binds to protein:
- SLC6A4 (PMID 21823597)

Interactions in context:
- [Aripiprazole co-treated with Ozone] results in increased expression of ADORA2A mRNA (PMID 31476115)
- [Aripiprazole co-treated with Ozone] results in increased expression of BCL10 mRNA (PMID 31476115)
- [Aripiprazole co-treated with Ozone] results in increased expression of BCL2L1 mRNA (PMID 31476115)
- [Aripiprazole co-treated with Ozone] results in decreased expression of BCL6 mRNA (PMID 31476115)
- [Aripiprazole co-treated with Ozone] results in increased expression of BID mRNA (PMID 31476115)
- Aripiprazole promotes the reaction [Ozone results in decreased expression of C1R mRNA] (PMID 31476115)
- [Aripiprazole co-treated with Ozone] results in increased expression of C2 mRNA (PMID 31476115)
- [Aripiprazole co-treated with Ozone] results in increased expression of CCL19 mRNA (PMID 31476115)
- [Aripiprazole co-treated with Ozone] results in increased expression of CCL2 mRNA (PMID 31476115)
- [Aripiprazole co-treated with Ozone] results in increased expression of CCL20 mRNA (PMID 31476115)
- Aripiprazole inhibits the reaction [Ozone results in increased expression of CCL22 mRNA] (PMID 31476115)
- [Aripiprazole co-treated with Ozone] results in increased expression of CCL3 mRNA (PMID 31476115)
- [Aripiprazole co-treated with Ozone] results in increased expression of CCL4 mRNA (PMID 31476115)
- [Aripiprazole co-treated with Ozone] results in increased expression of CCL5 mRNA (PMID 31476115)
- [Aripiprazole co-treated with Ozone] results in increased expression of CCR3 mRNA (PMID 31476115)
- [Aripiprazole co-treated with Ozone] results in increased expression of CD274 mRNA (PMID 31476115)
- [Aripiprazole co-treated with Ozone] results in increased expression of CD33 mRNA (PMID 31476115)
- [Aripiprazole co-treated with Ozone] results in increased expression of CD44 mRNA (PMID 31476115)
- [Aripiprazole co-treated with Ozone] results in increased expression of CD70 mRNA (PMID 31476115)
- [Aripiprazole co-treated with Ozone] results in increased expression of CD83 mRNA (PMID 31476115)
- Aripiprazole inhibits the reaction [Ozone results in increased expression of CDH5 mRNA] (PMID 31476115)
- [Aripiprazole co-treated with Ozone] results in increased expression of CDKN1A mRNA (PMID 31476115)
- [Aripiprazole co-treated with Ozone] results in increased expression of CEBPB mRNA (PMID 31476115)
- Aripiprazole inhibits the reaction [CES1 protein results in increased hydrolysis of 4-nitrophenyl acetate] (PMID 20097249)
- Aripiprazole inhibits the reaction [CES1 protein results in increased hydrolysis of Methylphenidate] (PMID 20097249)
- [Aripiprazole co-treated with Ozone] results in increased expression of CFB mRNA (PMID 31476115)
- [Aripiprazole co-treated with Ozone] results in increased expression of CREB5 mRNA (PMID 31476115)
- [Aripiprazole co-treated with Ozone] results in increased expression of CSF1 mRNA (PMID 31476115)
- [Aripiprazole co-treated with Ozone] results in increased expression of CSF2 mRNA (PMID 31476115)
- [Aripiprazole co-treated with Ozone] results in increased expression of CSF3 mRNA (PMID 31476115)
- [Aripiprazole co-treated with Ozone] results in increased expression of CTAG1B mRNA (PMID 31476115)
- [Aripiprazole co-treated with Ozone] results in increased expression of CX3CL1 mRNA (PMID 31476115)
- [Aripiprazole co-treated with Ozone] results in increased expression of CXCL1 mRNA (PMID 31476115)
- [Aripiprazole co-treated with Ozone] results in increased expression of CXCL2 mRNA (PMID 31476115)
- [Aripiprazole co-treated with Ozone] results in increased expression of CXCL3 mRNA (PMID 31476115)
- [Aripiprazole co-treated with Ozone] results in increased expression of CXCL5 mRNA (PMID 31476115)
- [Aripiprazole co-treated with Ozone] results in increased expression of CXCL8 mRNA (PMID 31476115)
- [Aripiprazole co-treated with Ozone] results in increased secretion of CXCL8 protein (PMID 31476115)
- Aripiprazole promotes the reaction [Ozone results in increased expression of CXCL8 mRNA] (PMID 31476115)
- [Aripiprazole co-treated with Ozone] results in increased expression of CXCR5 mRNA (PMID 31476115)
- [Aripiprazole co-treated with Ozone] results in increased expression of CXCR6 mRNA (PMID 31476115)
- [Aripiprazole co-treated with Ozone] results in increased expression of CYBB mRNA (PMID 31476115)
- [Aripiprazole co-treated with Ozone] results in increased expression of CYLD mRNA (PMID 31476115)
- Aripiprazole binds to and results in increased activity of DRD2 protein (PMID 17069544)
- [Aripiprazole co-treated with Ozone] results in increased expression of DUSP4 mRNA (PMID 31476115)
- [Aripiprazole co-treated with Ozone] results in increased expression of DUSP6 mRNA (PMID 31476115)
- Aripiprazole promotes the reaction [Ozone results in increased expression of EBI3 mRNA] (PMID 31476115)
- [Aripiprazole co-treated with Ozone] results in increased expression of ELANE mRNA (PMID 31476115)
- [Aripiprazole co-treated with Ozone] results in increased expression of ETS1 mRNA (PMID 31476115)
- Aripiprazole inhibits the reaction [Ozone results in increased expression of F2RL1 mRNA] (PMID 31476115)
- [Aripiprazole co-treated with Ozone] results in increased expression of FEZ1 mRNA (PMID 31476115)
- Aripiprazole binds to and affects the activity of HTR1A protein (PMID 21823597)
- Aripiprazole binds to and results in increased activity of HTR1A protein (PMID 17069544)
- Aripiprazole binds to and results in decreased activity of HTR2A protein (PMID 21823597)
- Aripiprazole binds to and results in increased activity of HTR2A protein (PMID 16314884)
- Aripiprazole inhibits the reaction [Ketanserin binds to HTR2A protein] (PMID 16314884)
- HTR2A gene SNP results in decreased susceptibility to Aripiprazole (PMID 16314884)
- HTR2A protein affects the susceptibility to Aripiprazole (PMID 16314884)
- Aripiprazole binds to and affects the activity of HTR2C protein (PMID 21823597)
- [Aripiprazole co-treated with Ozone] results in increased expression of ICAM1 mRNA (PMID 31476115)
- [Aripiprazole co-treated with Ozone] results in decreased expression of ICAM3 mRNA (PMID 31476115)
- [Aripiprazole co-treated with Ozone] results in increased expression of ICAM4 mRNA (PMID 31476115)
- [Aripiprazole co-treated with Ozone] results in increased expression of ICOSLG mRNA (PMID 31476115)
- Aripiprazole promotes the reaction [Ozone results in increased expression of IFNB1 mRNA] (PMID 31476115)
- [Aripiprazole co-treated with Ozone] results in decreased expression of IFNG mRNA (PMID 31476115)
- [Aripiprazole co-treated with Ozone] results in increased expression of IFNGR1 mRNA (PMID 31476115)
- [Aripiprazole co-treated with Ozone] results in increased expression of IFNL2 mRNA (PMID 31476115)
- [Aripiprazole co-treated with Ozone] results in increased expression of IKBKE mRNA (PMID 31476115)
- [Aripiprazole co-treated with Ozone] results in increased expression of IL11 mRNA (PMID 31476115)
- [Aripiprazole co-treated with Ozone] results in increased expression of IL1A mRNA (PMID 31476115)
- [Aripiprazole co-treated with Ozone] results in increased expression of IL1B mRNA (PMID 31476115)
- [Aripiprazole co-treated with Ozone] results in increased expression of IL1R2 mRNA (PMID 31476115)
- [Aripiprazole co-treated with Ozone] results in increased expression of IL1RAP mRNA (PMID 31476115)
- [Aripiprazole co-treated with Ozone] results in increased expression of IL1RAPL2 mRNA (PMID 31476115)
- [Aripiprazole co-treated with Ozone] results in increased expression of IL1RL1 mRNA (PMID 31476115)
- [Aripiprazole co-treated with Ozone] results in increased expression of IL23A mRNA (PMID 31476115)
- [Aripiprazole co-treated with Ozone] results in increased expression of IL24 mRNA (PMID 31476115)
- [Aripiprazole co-treated with Ozone] results in decreased expression of IL2RG mRNA (PMID 31476115)
- Aripiprazole inhibits the reaction [Ozone results in increased expression of IL32 mRNA] (PMID 31476115)
- [Aripiprazole co-treated with Ozone] results in increased expression of IL4R mRNA (PMID 31476115)
- [Aripiprazole co-treated with Ozone] results in increased expression of IL5 mRNA (PMID 31476115)
- [Aripiprazole co-treated with Ozone] results in increased expression of IL6 mRNA (PMID 31476115)
- Aripiprazole promotes the reaction [Ozone results in increased expression of IL6 mRNA] (PMID 31476115)
- [Aripiprazole co-treated with Ozone] results in increased expression of IL7R mRNA (PMID 31476115)
- [Aripiprazole co-treated with Ozone] results in increased expression of INPP5D mRNA (PMID 31476115)
- Aripiprazole promotes the reaction [Ozone results in increased expression of IRAK2 mRNA] (PMID 31476115)
- [Aripiprazole co-treated with Ozone] results in decreased expression of IRF8 mRNA (PMID 31476115)
- [Aripiprazole co-treated with Ozone] results in increased expression of ISG20 mRNA (PMID 31476115)
- [Aripiprazole co-treated with Ozone] results in increased expression of ITGA2 mRNA (PMID 31476115)
- [Aripiprazole co-treated with Ozone] results in increased expression of ITGA5 mRNA (PMID 31476115)
- Aripiprazole inhibits the reaction [KCNH2 protein results in increased transport of Thallium] (PMID 21158687)
- [Aripiprazole co-treated with Ozone] results in increased expression of LIF mRNA (PMID 31476115)
- [Aripiprazole co-treated with Ozone] results in increased expression of LRRN3 mRNA (PMID 31476115)
- [Aripiprazole co-treated with Ozone] results in increased expression of LTA mRNA (PMID 31476115)
- [Aripiprazole co-treated with Ozone] results in increased expression of LTB mRNA (PMID 31476115)
- [Aripiprazole co-treated with Ozone] results in increased expression of LYN mRNA (PMID 31476115)
- [Aripiprazole co-treated with Ozone] results in increased expression of MAPKAPK2 mRNA (PMID 31476115)
- [Aripiprazole co-treated with Ozone] results in increased expression of NFKB1 mRNA (PMID 31476115)
- Aripiprazole promotes the reaction [Ozone results in increased expression of NFKB2 mRNA] (PMID 31476115)
- [Aripiprazole co-treated with Ozone] results in increased expression of NFKBIA mRNA (PMID 31476115)
- [Aripiprazole co-treated with Ozone] results in increased expression of NLRP3 mRNA (PMID 31476115)
- [Aripiprazole co-treated with Ozone] results in increased expression of NOD2 mRNA (PMID 31476115)
- [Aripiprazole co-treated with Ozone] results in increased expression of NOS2A mRNA (PMID 31476115)
- [Aripiprazole co-treated with Ozone] results in increased expression of NT5E mRNA (PMID 31476115)
- [Aripiprazole co-treated with Ozone] results in increased expression of PDCD1LG2 mRNA (PMID 31476115)
- [Aripiprazole co-treated with Ozone] results in decreased expression of PDGFC mRNA (PMID 31476115)
- [Aripiprazole co-treated with Ozone] results in increased expression of PLAU mRNA (PMID 31476115)
- [Aripiprazole co-treated with Ozone] results in increased expression of PLAUR mRNA (PMID 31476115)
- [Aripiprazole co-treated with Ozone] results in increased expression of POU2F2 mRNA (PMID 31476115)
- [Aripiprazole co-treated with Ozone] results in increased expression of PRG2 mRNA (PMID 31476115)
- [Aripiprazole co-treated with Ozone] results in increased expression of PRKCD mRNA (PMID 31476115)
- Aripiprazole inhibits the reaction [haloperidol decanoate results in increased expression of PRL protein] (PMID 17873694)
- Aripiprazole inhibits the reaction [Risperidone results in increased secretion of PRL protein] (PMID 19653986, 19906340, 20814333)
- [Aripiprazole co-treated with Ozone] results in increased expression of PTGS2 mRNA (PMID 31476115)
- [Aripiprazole co-treated with Ozone] results in decreased expression of PYCARD mRNA (PMID 31476115)
- [Aripiprazole co-treated with Ozone] results in increased expression of RELB mRNA (PMID 31476115)
- [Aripiprazole co-treated with Ozone] results in increased expression of RIGI mRNA (PMID 31476115)
- [Aripiprazole co-treated with Ozone] results in increased expression of S100A7 mRNA (PMID 31476115)
- Aripiprazole inhibits the reaction [Ozone results in increased expression of SAA1 mRNA] (PMID 31476115)
- [Aripiprazole co-treated with Ozone] results in increased expression of SBNO2 mRNA (PMID 31476115)
- [Aripiprazole co-treated with Ozone] results in increased expression of SERPINB2 mRNA (PMID 31476115)
- [Aripiprazole co-treated with Ozone] results in decreased expression of SH2B2 mRNA (PMID 31476115)
- [Aripiprazole co-treated with Ozone] results in increased expression of SLAMF6 mRNA (PMID 31476115)
- [Aripiprazole co-treated with Ozone] results in increased expression of SMAD3 mRNA (PMID 31476115)
- [Aripiprazole co-treated with Ozone] results in increased expression of SOCS1 mRNA (PMID 31476115)
- [Aripiprazole co-treated with Ozone] results in decreased expression of SYT17 mRNA (PMID 31476115)
- [Aripiprazole co-treated with Ozone] results in decreased expression of TAB1 mRNA (PMID 31476115)
- [Aripiprazole co-treated with Ozone] results in increased expression of THBD mRNA (PMID 31476115)
- Aripiprazole inhibits the reaction [Ozone results in increased expression of THBS1 mRNA] (PMID 31476115)
- [Aripiprazole co-treated with Ozone] results in increased expression of TICAM1 mRNA (PMID 31476115)
- [Aripiprazole co-treated with Ozone] results in decreased expression of TLR3 mRNA (PMID 31476115)
- [Aripiprazole co-treated with Ozone] results in decreased expression of TLR5 mRNA (PMID 31476115)
- Aripiprazole promotes the reaction [Ozone results in increased expression of TNF mRNA] (PMID 31476115)
- [Aripiprazole co-treated with Ozone] results in increased expression of TNFAIP3 mRNA (PMID 31476115)
- [Aripiprazole co-treated with Ozone] results in increased expression of TNFRSF10B mRNA (PMID 31476115)
- Aripiprazole inhibits the reaction [Ozone results in decreased expression of TNFRSF10C mRNA] (PMID 31476115)
- Aripiprazole inhibits the reaction [Ozone results in increased expression of TNFRSF11B mRNA] (PMID 31476115)
- [Aripiprazole co-treated with Ozone] results in increased expression of TNFRSF12A mRNA (PMID 31476115)
- [Aripiprazole co-treated with Ozone] results in decreased expression of TNFRSF14 mRNA (PMID 31476115)
- [Aripiprazole co-treated with Ozone] results in increased expression of TNFRSF1B mRNA (PMID 31476115)
- [Aripiprazole co-treated with Ozone] results in increased expression of TNFRSF8 mRNA (PMID 31476115)
- [Aripiprazole co-treated with Ozone] results in increased expression of TNFRSF9 mRNA (PMID 31476115)
- [Aripiprazole co-treated with Ozone] results in decreased expression of TNFSF10 mRNA (PMID 31476115)
- [Aripiprazole co-treated with Ozone] results in decreased expression of TNFSF12 mRNA (PMID 31476115)
- [Aripiprazole co-treated with Ozone] results in increased expression of TNFSF15 mRNA (PMID 31476115)
- [Aripiprazole co-treated with Ozone] results in increased expression of TNFSF18 mRNA (PMID 31476115)
- Aripiprazole promotes the reaction [Ozone results in increased expression of VEGFA mRNA] (PMID 31476115)

Effects on cell and tissue processes:
- Aripiprazole results in decreased cholesterol biosynthetic process, in Fibroblasts, Cells, Cultured (PMID 29698737)
- Aripiprazole results in decreased cholesterol biosynthetic process, in A549 Cells (PMID 29698737)
- Aripiprazole results in decreased cholesterol biosynthetic process, in Bronchi, Epithelial Cells, Cell Line, Transformed (PMID 31476115)
- [Aripiprazole results in decreased cholesterol biosynthetic process] which results in decreased abundance of Cholesterol, in Fibroblasts, Cells, Cultured (PMID 29698737)
- [Aripiprazole results in decreased cholesterol biosynthetic process] which results in decreased abundance of Cholesterol, in A549 Cells (PMID 29698737)
- [Aripiprazole results in decreased cholesterol biosynthetic process] which results in decreased abundance of Desmosterol, in A549 Cells (PMID 29698737)
- [Aripiprazole results in decreased cholesterol biosynthetic process] which results in increased abundance of 7-dehydrocholesterol, in Fibroblasts, Cells, Cultured (PMID 29698737)
- [Aripiprazole results in decreased cholesterol biosynthetic process] which results in increased abundance of 7-dehydrocholesterol, in A549 Cells (PMID 29698737)
- [Aripiprazole results in decreased cholesterol biosynthetic process] which results in increased abundance of 7-dehydrocholesterol, in Bronchi, Epithelial Cells, Cell Line, Transformed (PMID 31476115)
- Aripiprazole results in decreased neuron development, in Foreskin, Fibroblasts, Induced Pluripotent Stem Cells, Organoids (PMID 39971107)
- Aripiprazole results in increased positive regulation of cell death, in Foreskin, Fibroblasts, Induced Pluripotent Stem Cells, Organoids (PMID 39971107)
- Aripiprazole results in decreased regulation of action potential firing rate, in Foreskin, Fibroblasts, Induced Pluripotent Stem Cells, Organoids (PMID 39971107)
